Category: Toxic Encephalitis
Organism: Homo sapiens
Source: DisGeNet, disease

Members (26):
1. ABCB1, ADD3, ADRA1B, ALOX5AP, BCHE, BCL2L1, CASP3, CCK, CD3D, CRISPLD2, CYP3A5, FOS, GABRR2, LAT, MTOR, NFE2L2, NQO1, P2RX1, PLAT, PON1, PRKCD, RNASE6, SRSF5, ST8SIA1, TGM1, TIMP3